MYO10
Organism: Homo sapiens
Identifier: Q9HD67
Protein name: Unconventional myosin-X

Regulation collected from pathway and interaction resources:
- DCC (Netrin receptor DCC) activates MYO10 [ELM, HINT, IntAct, Lit-BM-17, SIGNOR; PMID 21642953, 17237772]
- AR (Androgen receptor) regulates transcription of MYO10 [HTRIdb; PMID 20610535]
- hsa-miR-124-3p targets the mRNA of MYO10 [miRTarBase; PMID 25749519]
- hsa-miR-155-5p targets the mRNA of MYO10 [miRTarBase; PMID 20427544]
- Binding partners, no direction known: CALM1 [DOMINO, ELM, HINT, HPRD; PMID 18570893, 20731332, 27580874, 11278607]; CALM2 [DOMINO, ELM; PMID 18570893, 20731332]; CALM3 [DOMINO, ELM, SPIKE; PMID 18570893, 20731332]; CALML3 [DOMINO, HINT, HPRD, IntAct, SPIKE; PMID 18570893, 11278607, 25416956]; ITGB5 [HINT, HPRD; PMID 15156152, 21642953]; PLA2G10 [HPRD, SPIKE; PMID 16169070]

Intercellular roles and location: intracellular, intracellular intercellular related, transmembrane
SIGNOR pathways: Axon guidance